Organism: Homo sapiens
Assembly: Heterodimer

Components:
1. zinc(2+) (CHEBI:29105)
2. DENR (Density-regulated protein, UniProt O43583), 1 copy
3. MCTS1 (Malignant T-cell-amplified sequence 1, UniProt Q9ULC4), 1 copy

PDB structures: 6MS4, 5ONS
hu.MAP: huMAP3_02187.1
Evidence: physical interaction evidence used in manual assertion (ECO:0000353); intact:EBI-61213768
References: PMID 29889857, PMID 30584092, PMID 16982740, PMID 20713520, PMID 37875108

Complex: DENR-MCTS1, translation reinitiation complex
Complex Portal accession: CPX-17570
Also called: DRP1-MCT1 complex; DRP1-MCT1, translation regulation complex

Translation regulator complex. Promotes translation reinitiation, a process in which the small ribosomal subunit remains on the mRNA after translating an upstream ORF and resumes scanning to initiate at a downstream ORF, typically the main ORF. The complex enables two key steps: dissociation of deacylated tRNAs from post-termination 40S subunits during recycling, and eIF2-independent recruitment of initiator tRNA to the 40S P site. This mechanism regulates translation of over 150 genes and influences biological processes including cell cycle regulation and DNA damage response.

Properties: The N-terminal domain of DENR (residues 26-98) binds MCTS1 through interactions between its unfolded N-terminus and the alpha4 helix of MCTS1’s DUF1947 domain, as well as between its globular domain and the PUA domain of MCTS1. The globular domain of DENR contains four cysteine residues (Cys-34, Cys-37, Cys-44, Cys-53) that coordinate a Zn2+ ion in a tetrahedral configuration, essential for stabilizing the structure of DENR-MCTS. Zinc coordination via Cys-37 is particularly critical for complex function. Key DENR residues Glu-42, Tyr-43, and Tyr-46 interact with MCTS1 residues Gln-140, His-141, and Lys-139 to mediate complex formation and tRNA binding. The heterodimer first binds initiator tRNA in the cytosol and subsequently recruits it to the 40S ribosomal subunit to promote reinitiation.

Gene Ontology: translation reinitiation (GO:0002188); translation initiation factor activity (GO:0003743); translation initiation complex (GO:0070992)